dbt, dihydrolipoamide branched chain transacylase E2 (Danio rerio)
============================================================

Lipid-related gene in the LIPID MAPS Proteome Database (LMP011927). Gene ID 541388. UniProt Q5BKV3.

Synonyms: im:7147214; zgc:103768
Similarity: Belongs to the 2-oxoacid dehydrogenase family.
Similarity: Contains 1 lipoyl-binding domain.
GO function: transferase activity, transferring acyl groups (IEA)
GO process: branched-chain amino acid metabolic process (IMP)
Domains: 2-oxo acid dehydrogenase, lipoyl-binding site; 2-oxoacid dehydrogenase acyltransferase, catalytic domain; Biotin/lipoyl attachment; Chloramphenicol acetyltransferase-like domain; E3-binding domain; Lipoamide Acyltransferase; Single hybrid motif